Left side:
- 1,2-diheptadecanoyl-sn-glycero-3-phosphoethanolamine [1,2-diheptadecanoyl-sn-glycero-3-phosphoethanolamine zwitterion]: CHEBI:138218; formula C39H78NO8P, charge 0; SMILES CCCCCCCCCCCCCCCCC(=O)OC[C@H](COP(=O)([O-])OCC[NH3+])OC(=O)CCCCCCCCCCCCCCCC
- 1-(9Z-octadecenoyl)-2-hexadecanoyl-sn-glycero-3-phosphocholine [1-oleoyl-2-palmitoyl-sn-glycero-3-phosphocholine]: CHEBI:74667; formula C42H82NO8P, charge 0; SMILES CCCCCCCC/C=C\CCCCCCCC(=O)OC[C@H](COP(=O)([O-])OCC[N+](C)(C)C)OC(=O)CCCCCCCCCCCCCCC
Right side:
- 1,2-diheptadecanoyl-sn-glycero-3-phospho-N-hexadecanoyl-ethanolamine [N-hexadecanoyl-1,2-diheptadecanoyl-sn-glycero-3-phosphoethanolamine(1−)]: CHEBI:138220; formula C55H107NO9P, charge -1; SMILES CCCCCCCCCCCCCCCCC(=O)OC[C@H](COP(=O)([O-])OCCNC(=O)CCCCCCCCCCCCCCC)OC(=O)CCCCCCCCCCCCCCCC
- 1-(9Z-octadecenoyl)-sn-glycero-3-phosphocholine [1-O-oleoyl-sn-glycero-3-phosphocholine]: CHEBI:28610; formula C26H52NO7P, charge 0; SMILES CCCCCCCC/C=C\CCCCCCCC(=O)OC[C@@H](O)COP(=O)([O-])OCC[N+](C)(C)C
- H(+) [hydron]: CHEBI:15378; formula H, charge 1; SMILES [H+]
Reaction SMILES (left to right): CCCCCCCCCCCCCCCCC(=O)OC[C@H](COP(=O)([O-])OCC[NH3+])OC(=O)CCCCCCCCCCCCCCCC.CCCCCCCC/C=C\CCCCCCCC(=O)OC[C@H](COP(=O)([O-])OCC[N+](C)(C)C)OC(=O)CCCCCCCCCCCCCCC>>CCCCCCCCCCCCCCCCC(=O)OC[C@H](COP(=O)([O-])OCCNC(=O)CCCCCCCCCCCCCCC)OC(=O)CCCCCCCCCCCCCCCC.CCCCCCCC/C=C\CCCCCCCC(=O)OC[C@@H](O)COP(=O)([O-])OCC[N+](C)(C)C.[H+]
Status: approved, chemically balanced.

Enzymes curated in Swiss-Prot (6 proteins, 4 organisms):
- Homo sapiens (Human): PLAAT3, Phospholipase A and acyltransferase 3 (P53816; physiological direction left-to-right; experimental; PMID:22605381); PLAAT2, Phospholipase A and acyltransferase 2 (Q9NWW9; physiological direction left-to-right; experimental; PMID:22605381); PLAAT4, Phospholipase A and acyltransferase 4 (Q9UL19; physiological direction left-to-right; experimental; PMID:22605381)
- Mus musculus (Mouse): Plaat3, Phospholipase A and acyltransferase 3 (Q8R3U1; physiological direction left-to-right; by similarity)
- Pongo abelii (Sumatran orangutan) (Pongo pygmaeus abelii): PLAAT3, Phospholipase A and acyltransferase 3 (Q5R611; physiological direction left-to-right; by similarity)
- Rattus norvegicus (Rat): Plaat3, Phospholipase A and acyltransferase 3 (P53817; physiological direction left-to-right; by similarity)

Literature: PMID:22605381

These participants make up RHEA:53524: 1,2-diheptadecanoyl-sn-glycero-3-phosphoethanolamine + 1-(9Z-octadecenoyl)-2-hexadecanoyl-sn-glycero-3-phosphocholine = 1,2-diheptadecanoyl-sn-glycero-3-phospho-N-hexadecanoyl-ethanolamine + 1-(9Z-octadecenoyl)-sn-glycero-3-phosphocholine + H(+)
Specific form of: a 1,2-diacyl-sn-glycero-3-phosphoethanolamine + a 1,2-diacyl-sn-glycero-3-phosphocholine = an N-acyl-1,2-diacyl-sn-glycero-3-phosphoethanolamine + a 1-acyl-sn-glycero-3-phosphocholine + H(+) (RHEA:45192)
